# ribonuclease VapC27/40
KEGG ortholog K28272
Symbol: vapC27_40
EC: 3.1.-.-
